YihL regulon
Serratia proteamaculans 568, RegPrecise 3

Regulator family: GntR/Others
Regulator locus tag: Spro_3582
Regulog: YihL - Enterobacteriales
Regulator type: Transcription factor
Size: 3 genes in 1 operons
Method: comparative genomics reconstruction; positions are relative to the first gene's start codon

Regulated operons:
Operon yihL-yihM-yihN
  Site: ATCTGGTTTAAACCAATA at -27 (score 6.3)
  yihL (Spro_3582): Transcriptional regulator, GntR family
  yihM (Spro_3581): Predicted sugar phosphate isomerase
  yihN (Spro_3580): Major facilitator superfamily transporter
